Proposed model for signal integration during shade avoidance syndrome (SAS) responses of Arabidopsis rosettes to increased canopy density (indicated by increased leaf area index, LAI)
Cryptochrome 1 and phytochrome B control shade-avoidance responses in Arabidopsis via partially independent hormonal cascades. Mercedes M Keller, et al. Plant J. 2011 Jul;67(2):195-207. PMC3135679, F9

Proposed model for signal integration during shade avoidance syndrome (SAS) responses of Arabidopsis rosettes to increased canopy density (indicated by increased leaf area index, LAI). At low LAIs, only the phyB pathway is triggered in response to far-red radiation reflected from neighboring plants. At high LAIs, when mutual shading among neighbors becomes intense, the reduction in blue light activates the cry1 response pathway, which converges with the phyB pathway at the level of BR, PIF4 and PIF5, thereby boosting the SAS response. The mechanisms and signaling elements (BR-RE: BR-response elements) connecting BR with SAS are not known.
